Map: Cytoskeleton in neurons
KEGG network variation map nt06541, Homo sapiens
Category: Pathway view; Cellular processes

Members:
- SEMA3A-DCX axon guidance signaling (N01857): SEMA3A -> NES == (CDK5+CDK5R1) -| DCX == (TUBA+TUBB)
- SEMA3-CRMP2/MAPT axon guidance signaling (N01835): SEMA3A -> PLXNA1+NRP1 -> FYN,FES,FER -> (CDK5+CDK5R1) -> CRMP1/2,MAPT == (TUBA+TUBB)
- N01834: 
- NTN1-MAP1B axon guidance signaling (N01832): NTN1 -> GSK3B,CDK5 -> MAP1B == (TUBA+TUBB)
- EFNB1-MAPT axon guidance signaling (N01858): EFNB1 -> EPHB2 -> PI3K -> PIP3 -> AKT -| GSK3B -> MAPT == (TUBA+TUBB)
- N01833: 
- N01836: 
- Regulation of neurite extension, NAV1-TRIO (N01837): (TUBA+TUBB) == MAPRE1 -> (NAV1+TRIO) -> RAC1 -> Actin
- N01838: 
- N01846: 
- Regulation of dynein-mediated retrograde transport (N01847): (CDK5+CDK5R1) -> NDEL1,(NDE1+NDEL1+LIS1+YWHAE) == Dynein == TUBA1
- Severing of microtubule, KIF2A (N01840): KIF2A -| (TUBA+TUBB)
- Anterograde axonal/dendrite transport, Kinesin-1 (N01859): (TRAK1/2) == (KIF5+KLC) == (TUBA+TUBB)
- Anterograde axonal transport, Kinesin-2 (N01841): (KIF3+KIFAP3) == (TUBA+TUBB)
- Anterograde axonal/dendrite transport, Kinesin-3 (N01842): KIF1 == (TUBA+TUBB)
- Anterograde dendrite transport, Kinesin-4 (N01843): KIF21 == (TUBA+TUBB)
- Anterograde dendrite transport, Kinesin-6 (N01844): KIF23 == (TUBA+TUBB)
- N01845: 
- Severing of microtubule, SPAST/KATN (N01839): SPAST,(KATNA1+KATNB1) -| (TUBA+TUBB)
- Actin polymerization (N01161): Actin(monomeric) == PFN1 -> Actin(filamentous)
- Membrane-associated periodic skeleton (MPS) (N01848): Actin_ring == ADD1/2/3+TMOD1/2/3 == SPTAN1+SPTBN1/4/5 == ANK3 == (NFASC,SCN8A,KCNQ2/3)
- Axonal actin ring structure (N01849): Actin_ring == (MYH9+MYL6+MYL12)
- MYO5B-mediated vesicle transport (N01850): Actin == MYO5B+CAMK2A/B+DYNLL2 == RAB11FIP2 == RAB11A/B == GRIA1
- MYO5A-mediated vesicle transport (N01851): Actin == MYO5A+MLPH+RAB27A == Melanosome
- MYO6-mediated vesicle transport (N01852): Actin == MYO6 == Adaptor == Vesicle
- Neurofilament structure (N01853): NEFL,(PRPH,PRPH2,INA) == NEFM,NEFH
- Neurofilament regulation, ubiqutination by TRIM2 (N01854): TRIM2+UBE2D1 -> NEFL
- Neurofilament regulation, ubiqutination by Gigaxonin (N01855): (RBX1+CUL3+KLHL16)+UBE2D1 -> (NEFL,NEFM,NEFH,VIM)
- Cytomatrix at the active zone (CAZ) protein complex (N01856): PCLO+BSN == ERC2 == RIMS1 == UNC13A,UNC13B,UNC13C == RAB3A,STX1A

Diseases:
- Hereditary spastic paraplegia (H00266)
- Amyotrophic lateral sclerosis (H00058)
- Lissencephaly (H00268)
- Charcot-Marie-Tooth disease (H00264)
- Autosomal recessive intellectual developmental disorder (H00768)
- Autosomal dominant intellectual developmental disorder (H00773)
- Complex cortical dysplasia with other brain malformations (H01881)
- Griscelli syndrome (H02022)
